Unassigned in Escherichia coli O83:H1 str. NRG 857C
Subsystem of iNRG857_1313, a genome-scale metabolic model of Escherichia coli O83:H1 str. NRG 857C. It holds 27 reactions and 33 genes.

1. Aconitate isomerase (spontaneous) (ACONIs), EC 5.3.3.7
   Trans-Aconitate ⇌ Cis-Aconitate  (cytosol)
   Genes: none (spontaneous)

2. Trans-aconitate methyltransferase (ACONMT), EC 2.1.1.144
   Trans-Aconitate + S-Adenosyl-L-methionine → E-3-carboxy-2-pentenedioate 6-methyl ester + S-Adenosyl-L-homocysteine  (cytosol)
   Genes: NRG857_07500

3. Apolipoprotein N-acyltransferase (phosphatidylethanolamine, periplasm) (ALPATE160pp)
   Applipoprotein + Phosphatidylethanolamine (dihexadecanoyl, n-C16:0) → 2-Acyl-sn-glycero-3-phosphoethanolamine (n-C16:0) + Lipoprotein  (periplasm)
   Genes: lnt [NRG857_02965] and NRG857_08400

4. Apolipoprotein N-acyltransferase (phosphatidylglycerol, periplasm) (ALPATG160pp)
   Applipoprotein + Phosphatidylglycerol (dihexadecanoyl, n-C16:0) → 2-Acyl-sn-glycero-3-phosphoglycerol (n-C16:0) + Lipoprotein  (periplasm)
   Genes: lnt [NRG857_02965] and NRG857_08400

5. Catalase (CAT), EC 1.11.1.21, 1.11.1.6
   2 Hydrogen peroxide → 2 H2O + O2  (cytosol)
   Genes: katE [NRG857_08675] or NRG857_19700 Closed in the default model.

6. Carbamate kinase (CBMKr), EC 2.7.2.2
   ATP + CO2 + Ammonium ⇌ ADP + Carbamoyl phosphate + 2 H+  (cytosol)
   Genes: NRG857_02465 or NRG857_01585 or NRG857_14105

7. Choline dehydrogenase (CHOLD), EC 1.1.1.1
   Choline + Nicotinamide adenine dinucleotide → Betaine aldehyde + H+ + Nicotinamide adenine dinucleotide - reduced  (cytosol)
   Genes: NRG857_01525

8. Betaine-aldehyde dehydrogenase (BETALDHx), EC 1.2.1.8
   Betaine aldehyde + H2O + Nicotinamide adenine dinucleotide → Glycine betaine + 2 H+ + Nicotinamide adenine dinucleotide - reduced  (cytosol)
   Genes: NRG857_01530

9. Betaine-aldehyde dehydrogenase (BETALDHy), EC 1.2.1.8
   Betaine aldehyde + H2O + Nicotinamide adenine dinucleotide phosphate → Glycine betaine + 2 H+ + Nicotinamide adenine dinucleotide phosphate - reduced  (cytosol)
   Genes: NRG857_01530

10. Cyanide sulfurtransferase (CYANST), EC 2.8.1.1
   Hydrogen cyanide + Thiosulfate → H+ + Sulfite + Thiocyanate  (cytosol)
   Genes: glpE [NRG857_16950]

11. DsbA protein reoxidation reaction (aerobic) (DSBAO1)
   Periplasmic protein disulfide isomerase I (reduced) [periplasm] + Ubiquinone-8 [cytosol] → Periplasmic protein disulfide isomerase I (oxidized) [periplasm] + Ubiquinol-8 [cytosol]
   Genes: NRG857_19245 and NRG857_06050

12. DsbA protein reoxidation reaction (anaerobic) (DSBAO2)
   Periplasmic protein disulfide isomerase I (reduced) [periplasm] + Menaquinone 8 [cytosol] → Periplasmic protein disulfide isomerase I (oxidized) [periplasm] + Menaquinol 8 [cytosol]
   Genes: NRG857_19245 and NRG857_06050

13. DsbC:glutathione thiotransferase (DSBCGT)
   Protein disulfide isomerase II (oxidized) + 2 Reduced glutathione → Protein disulfide isomerase II (reduced) + Oxidized glutathione  (periplasm)
   Genes: NRG857_14200

14. DsbD reductase (DSBDR)
   Fused thiol:disulfide interchange protein (oxidized) + Reduced thioredoxin → Fused thiol:disulfide interchange protein (reduced) + Oxidized thioredoxin  (cytosol)
   Genes: (dipZ [NRG857_21040] and NRG857_12825) or (dipZ [NRG857_21040] and trxA [NRG857_18775])

15. DsbG:glutathione thiotransferase (DSBGGT)
   Periplasmic disulfide isomerase/thiol-disulphide oxidase (oxidized) + 2 Reduced glutathione → Periplasmic disulfide isomerase/thiol-disulphide oxidase (reduced) + Oxidized glutathione  (periplasm)
   Genes: dsbG [NRG857_02750]

16. Flavodoxin reductase (NADPH) (FLDR2)
   2 Flavodoxin semi oxidized + Nicotinamide adenine dinucleotide phosphate - reduced → 2 Flavodoxin reduced + H+ + Nicotinamide adenine dinucleotide phosphate  (cytosol)
   Genes: (NRG857_03090 and NRG857_19590) or (NRG857_14210 and NRG857_19590)

17. Glutathione peridoxase (GTHPi_copy1), EC 1.11.1.9
   2 Reduced glutathione + Hydrogen peroxide → Oxidized glutathione + 2 H2O  (cytosol)
   Genes: btuE [NRG857_08570]

18. Glutaredoxin reductase (GRXR), EC 1.8.4.2
   Glutaredoxin (oxidized) + 2 Reduced glutathione → Glutaredoxin (reduced) + Oxidized glutathione  (cytosol)
   Genes: NRG857_05130 or NRG857_17960 or NRG857_08290 or grxA [NRG857_03825]

19. HCO3 equilibration reaction (HCO3E), EC 4.2.1.1
   CO2 + H2O ⇌ H+ + Bicarbonate  (cytosol)
   Genes: NRG857_00655

20. Oxamate transcarbamoylase (OXAMTC), EC 2.1.3.5
   Oxalureate + Phosphate → Carbamoyl phosphate + Oxamate  (cytosol)

21. Phosphonate hydrogenase (periplasm) (PPTHpp)
   H2O + Phosphonate → Hydrogen + Phosphate  (periplasm)
   Genes: NRG857_01785

22. Selenophosphate synthase (SELNPS), EC 2.7.9.3
   ATP + H2O + Selenide → AMP + Phosphate + Selenophosphate  (cytosol)
   Genes: NRG857_08835

23. Superoxide dismutase (SPODM), EC 1.15.1.1
   2 H+ + 2 Superoxide anion → Hydrogen peroxide + O2  (cytosol)
   Genes: NRG857_19510 or NRG857_08300 Closed in the default model.

24. Superoxide dismutase (SPODMpp), EC 1.15.1.1
   2 H+ + 2 Superoxide anion → Hydrogen peroxide + O2  (periplasm)
   Genes: NRG857_08250 Closed in the default model.

25. Hydrogen peroxide reductase (thioredoxin) (THIORDXi), EC 1.11.1.15, 1.11.1.16
   Hydrogen peroxide + Reduced thioredoxin → 2 H2O + Oxidized thioredoxin  (cytosol)
   Genes: (bcp [NRG857_12380] and trxA [NRG857_18775]) or (bcp [NRG857_12380] and NRG857_12825) or btuE [NRG857_08570]

26. Uricase (URIC), EC 1.7.3.3
   2 H2O + O2 + Urate → Allantoin + CO2 + Hydrogen peroxide  (cytosol)

27. Flavodoxin reductase (NADPH) (FLDR), EC 1.19.1.1
   Flavodoxin (oxidized) - obsolete + H+ + Nicotinamide adenine dinucleotide phosphate - reduced → Flavodoxin (reduced) - obsolete + Nicotinamide adenine dinucleotide phosphate  (cytosol)
   Genes: (NRG857_03090 and NRG857_19590) or (NRG857_14210 and NRG857_19590)

Genes: NRG857_07500, lnt, NRG857_08400, NRG857_01530, katE, NRG857_19700, NRG857_02465, NRG857_01585, NRG857_14105, NRG857_01525, glpE, NRG857_19245, NRG857_06050, NRG857_14200, dipZ, NRG857_12825, trxA, dsbG, NRG857_03090, NRG857_19590, NRG857_14210, btuE, NRG857_05130, NRG857_17960, NRG857_08290, grxA, NRG857_00655, NRG857_01785, NRG857_08835, NRG857_19510, NRG857_08300, NRG857_08250, bcp